# alpha-L-Sorbopyranose
KEGG compound C08356

Properties:
- Formula: C6H12O6
- Exact mass: 180.0634
- Mol weight: 180.16

Cross-references:
- CAS: 470-15-5
- PubChem: 10553
- PDB-CCD: SOE[PDBj]
- NIKKAJI: J4.280C
